alpha-glycerophosphoric acid
Mus musculus, Comparative Toxicogenomics Database, MeSH C029620

Interactions in context:
- [APP protein mutant form co-treated with PSEN1 protein mutant form] results in decreased abundance of alpha-glycerophosphoric acid (PMID 39172838)
- IDO1 protein affects the reaction [[APP protein mutant form co-treated with PSEN1 protein mutant form] results in decreased abundance of alpha-glycerophosphoric acid] (PMID 39172838)
- PF-06840003 inhibits the reaction [[APP protein mutant form co-treated with PSEN1 protein mutant form] results in decreased abundance of alpha-glycerophosphoric acid] (PMID 39172838)
- GPD2 protein inhibits the reaction [Dihydroxyacetone results in increased abundance of alpha-glycerophosphoric acid] (PMID 31974165)
- GPD2 protein inhibits the reaction [Glucose results in increased abundance of alpha-glycerophosphoric acid] (PMID 31974165)
- GPD2 protein inhibits the reaction [Glycerol results in increased abundance of alpha-glycerophosphoric acid] (PMID 31974165)
- IDH2 protein mutant form results in increased abundance of alpha-glycerophosphoric acid (PMID 27469509)
- Triazines inhibits the reaction [IDH2 protein mutant form results in increased abundance of alpha-glycerophosphoric acid] (PMID 27469509)

Effects on cell and tissue processes:
- [[Aminooxyacetic Acid co-treated with Xylitol] results in increased glycerol-3-phosphate metabolic process] which results in increased abundance of alpha-glycerophosphoric acid, in Liver, Hepatocytes, Cells, Cultured (PMID 31974165)
- Aminooxyacetic Acid inhibits the reaction [Dinitrophenols inhibits the reaction [[Dihydroxyacetone results in increased glycerol-3-phosphate metabolic process] which results in increased abundance of alpha-glycerophosphoric acid]], in Liver, Hepatocytes, Cells, Cultured (PMID 31974165)
- Aminooxyacetic Acid inhibits the reaction [Dinitrophenols inhibits the reaction [[[Glucose co-treated with Ethanol] results in increased glycerol-3-phosphate metabolic process] which results in increased abundance of alpha-glycerophosphoric acid]], in Liver, Hepatocytes, Cells, Cultured (PMID 31974165)
- Aminooxyacetic Acid inhibits the reaction [Dinitrophenols inhibits the reaction [[Glucose results in increased glycerol-3-phosphate metabolic process] which results in increased abundance of alpha-glycerophosphoric acid]], in Liver, Hepatocytes, Cells, Cultured (PMID 31974165)
- Aminooxyacetic Acid inhibits the reaction [Metformin inhibits the reaction [[Dihydroxyacetone results in increased glycerol-3-phosphate metabolic process] which results in increased abundance of alpha-glycerophosphoric acid]], in Liver, Hepatocytes, Cells, Cultured (PMID 31974165)
- Aminooxyacetic Acid inhibits the reaction [Metformin inhibits the reaction [[[Glucose co-treated with Ethanol] results in increased glycerol-3-phosphate metabolic process] which results in increased abundance of alpha-glycerophosphoric acid]], in Liver, Hepatocytes, Cells, Cultured (PMID 31974165)
- Aminooxyacetic Acid inhibits the reaction [Metformin inhibits the reaction [[Glucose results in increased glycerol-3-phosphate metabolic process] which results in increased abundance of alpha-glycerophosphoric acid]], in Liver, Hepatocytes, Cells, Cultured (PMID 31974165)
- Aminooxyacetic Acid promotes the reaction [[Dihydroxyacetone results in increased glycerol-3-phosphate metabolic process] which results in increased abundance of alpha-glycerophosphoric acid], in Liver, Hepatocytes, Cells, Cultured (PMID 31974165)
- Aminooxyacetic Acid promotes the reaction [[[Glucose co-treated with Ethanol] results in increased glycerol-3-phosphate metabolic process] which results in increased abundance of alpha-glycerophosphoric acid], in Liver, Hepatocytes, Cells, Cultured (PMID 31974165)
- Aminooxyacetic Acid promotes the reaction [[Glucose results in increased glycerol-3-phosphate metabolic process] which results in increased abundance of alpha-glycerophosphoric acid], in Liver, Hepatocytes, Cells, Cultured (PMID 31974165)
- [Aminooxyacetic Acid results in increased glycerol-3-phosphate metabolic process] which results in increased abundance of alpha-glycerophosphoric acid, in Liver, Hepatocytes, Cells, Cultured (PMID 31974165)
- [Dihydroxyacetone results in increased glycerol-3-phosphate metabolic process] which results in increased abundance of alpha-glycerophosphoric acid, in Liver, Hepatocytes, Cells, Cultured (PMID 31974165)
- Dinitrophenols inhibits the reaction [[Dihydroxyacetone results in increased glycerol-3-phosphate metabolic process] which results in increased abundance of alpha-glycerophosphoric acid], in Liver, Hepatocytes, Cells, Cultured (PMID 31974165)
- Dinitrophenols inhibits the reaction [[[Glucose co-treated with Ethanol] results in increased glycerol-3-phosphate metabolic process] which results in increased abundance of alpha-glycerophosphoric acid], in Liver, Hepatocytes, Cells, Cultured (PMID 31974165)
- Dinitrophenols inhibits the reaction [[Glucose results in increased glycerol-3-phosphate metabolic process] which results in increased abundance of alpha-glycerophosphoric acid], in Liver, Hepatocytes, Cells, Cultured (PMID 31974165)
- [[Glucose co-treated with Ethanol] results in increased glycerol-3-phosphate metabolic process] which results in increased abundance of alpha-glycerophosphoric acid, in Liver, Hepatocytes, Cells, Cultured (PMID 31974165)
- [[Glucose co-treated with S 4048] results in increased glycerol-3-phosphate metabolic process] which results in increased abundance of alpha-glycerophosphoric acid, in Liver, Hepatocytes, Cells, Cultured (PMID 31974165)
- [Glucose results in increased glycerol-3-phosphate metabolic process] which results in increased abundance of alpha-glycerophosphoric acid, in Liver, Hepatocytes, Cells, Cultured (PMID 31974165)
- [Glycerol results in increased glycerol-3-phosphate metabolic process] which results in increased abundance of alpha-glycerophosphoric acid, in Liver, Hepatocytes, Cells, Cultured (PMID 31974165)
- Metformin inhibits the reaction [[Dihydroxyacetone results in increased glycerol-3-phosphate metabolic process] which results in increased abundance of alpha-glycerophosphoric acid], in Liver, Hepatocytes, Cells, Cultured (PMID 31974165)
- Metformin inhibits the reaction [[[Glucose co-treated with Ethanol] results in increased glycerol-3-phosphate metabolic process] which results in increased abundance of alpha-glycerophosphoric acid], in Liver, Hepatocytes, Cells, Cultured (PMID 31974165)
- Metformin inhibits the reaction [[Glucose results in increased glycerol-3-phosphate metabolic process] which results in increased abundance of alpha-glycerophosphoric acid], in Liver, Hepatocytes, Cells, Cultured (PMID 31974165)
- Metformin inhibits the reaction [[Glycerol results in increased glycerol-3-phosphate metabolic process] which results in increased abundance of alpha-glycerophosphoric acid], in Liver, Hepatocytes, Cells, Cultured (PMID 31974165)
- Rotenone inhibits the reaction [[[Glucose co-treated with Ethanol] results in increased glycerol-3-phosphate metabolic process] which results in increased abundance of alpha-glycerophosphoric acid], in Liver, Hepatocytes, Cells, Cultured (PMID 31974165)
- Rotenone inhibits the reaction [[Glucose results in increased glycerol-3-phosphate metabolic process] which results in increased abundance of alpha-glycerophosphoric acid], in Liver, Hepatocytes, Cells, Cultured (PMID 31974165)
- [Xylitol results in increased glycerol-3-phosphate metabolic process] which results in increased abundance of alpha-glycerophosphoric acid, in Liver, Hepatocytes, Cells, Cultured (PMID 31974165)
- [[amyloid beta-protein (1-42) binds to MAPT protein] which affects glycolytic process] which results in decreased abundance of alpha-glycerophosphoric acid, in Astrocytes, Cells, Cultured (PMID 39172838)
- [Kynurenine affects glycolytic process] which results in decreased abundance of alpha-glycerophosphoric acid, in Astrocytes, Cells, Cultured (PMID 39172838)
- [[Pyridostigmine Bromide co-treated with Permethrin] affects glycolytic process] which results in decreased abundance of alpha-glycerophosphoric acid, in Brain (PMID 27984134)
